MNXR121903: 22alpha-hydroxysteroid 23-monooxygenase

Reaction: cathasterone + a reduced flavin + O2 = an oxidized flavin + teasterone + H2O
Not balanced or not checked.
Compounds:
- cathasterone (MNXM45839; chebi:23057), C28H48O3, charge 0, SMILES CC(C)[C@H](C)C[C@H](O)[C@@H](C)[C@H]1CC[C@H]2[C@@H]3CC(=O)[C@H]4C[C@@H](O)CC[C@]4(C)[C@H]3CC[C@]12C
- a reduced flavin (MNXM728238; chebi:62787), C12H11N4O2*, charge 0, SMILES [*]N1C2=CC(C)=C(C)C=C2NC2=C1NC(=O)NC2=O
- O2 (MNXM735438; chebi:15379), O2, charge 0, SMILES O=O
- an oxidized flavin (MNXM729100; chebi:60531), C12H8N4O2*, charge -1, SMILES [*]N1C2=CC(C)=C(C)C=C2N=C2C(=O)[N-]C(=O)N=C21
- teasterone (MNXM740746; chebi:26863), C28H48O4, charge 0, SMILES CC(C)[C@H](C)[C@@H](O)[C@H](O)[C@@H](C)[C@H]1CC[C@H]2[C@@H]3CC(=O)[C@H]4C[C@@H](O)CC[C@]4(C)[C@H]3CC[C@]12C
- H2O (WATER; mnx:WATER), H2O, charge 0, SMILES [H]O[H]
EC numbers: 1.14.14.147 (22alpha-hydroxysteroid 23-monooxygenase)

The same reaction in each source database:
- MetaCyc RXN-716: cathasterone + dioxygen + a reduced [NADPH-hemoprotein reductase] => teasterone + H2O + an oxidized [NADPH-hemoprotein reductase]
